MNXR182122: D-ribose ketol-isomerase

Reaction: alpha-D-ribulose = beta-D-ribofuranose
Mass and charge balanced.
EC numbers: 5.3.1.20 (ribose isomerase)

The same reaction in each source database:
- ModelSEED rxn37019 (D-ribose ketol-isomerase; D-ribose aldose-ketose-isomerase; D-ribose isomerase; RIBOSE-ISOMERASE-RXN.c.metaexp.CPD0-1108; ribose isomerase): beta-D-Ribofuranose = D-Ribulose
